4(5)-epoxy-17S-hydroxy-docosahexaenoate (cpd35623) in ModelSEED biochemistry

formula C22H29O4, charge -1, mass 357.469; SMILES CC/C=C\C[C@H](O)/C=C/C=C\C/C=C\C=C\C=C\C1OC1CCC(=O)[O-]; InChIKey JQSJFHDWAHTRSL-JXXQTRHPSA-M

MetaCyc CPD66-78

Formed in:
- (4S,5E,7Z,10Z,13Z,15E,17S,19Z)-4-hydroperoxy-17-hydroxydocosa-5,7,10,13,15,19-hexaenoate => H2O + 4(5)-epoxy-17S-hydroxy-docosahexaenoate (rxn45697)
Consumed in:
- H2O + 4(5)-epoxy-17S-hydroxy-docosahexaenoate <=> (4S,6E,8E,10Z,13Z,15E,17S,19Z)-4,5,17-trihydroxydocosa-6,8,10,13,15,19-hexaenoate (rxn44475)
- H2O + 4(5)-epoxy-17S-hydroxy-docosahexaenoate <=> (4S,5Z,7E,9E,13Z,15E,17S,19Z)-4,11,17-trihydroxydocosa-5,7,9,13,15,19-hexaenoate (rxn44796)